ModelSEED biochemistry: compounds

tunicamycin B2 (cpd32856): formula C38H62N4O16, charge 0, mass 830.925; SMILES CC(=O)N[C@H]1[C@@H](O[C@@H]2O[C@H](CC(O)[C@H]3O[C@@H](n4ccc(=O)[nH]c4=O)[C@H](O)[C@@H]3O)[C@H](O)[C@H](O)[C@H]2NC(=O)/C=C/CCCCCCCCCC(C)C)O[C@H](CO)[C@@H](O)[C@@H]1O; InChIKey MEYZYGMYMLNUHJ-GRBZRLRSSA-N; MetaCyc CPD-19371
2-hexadecanoyl-sn-glycerol 3-phosphate (cpd32857): formula C19H37O7P, charge -2, mass 408.471; SMILES CCCCCCCCCCCCCCCC(=O)O[C@H](CO)COP(=O)([O-])[O-]; InChIKey LPQBQFLKBCPNAV-GOSISDBHSA-L; synonyms 2-palmitoyl-sn-glycerol 3-phosphate; MetaCyc CPD-17276
methanediol (cpd32858): formula CH4O2, charge 0, mass 48.041; SMILES OCO; InChIKey CKFGINPQOCXMAZ-UHFFFAOYSA-N; MetaCyc CPD-19231
omphadiol (cpd32859): formula C15H26O2, charge 0, mass 238.369; SMILES CC1(C)C[C@H]2[C@@H](CC[C@@]2(C)O)[C@]2(C)C[C@@H]2[C@H]1O; InChIKey BFAVGMXYYRUDRR-CLMGUBIUSA-N; MetaCyc CPD-20163
1,4-benzenedialdehyde (cpd32860): formula C8H6O2, charge 0, mass 134.134; SMILES O=Cc1ccc(C=O)cc1; InChIKey KUCOHFSKRZZVRO-UHFFFAOYSA-N; synonyms 1,4-benzenedicarbaldehyde; 1,4-benzenedicarboxaldehyde; 1,4-phthalaldehyde; terephthalaldehyde; MetaCyc CPD-19226
beta-D-galactosyl-(1->4)-N-acetyl-alpha-D-glucosaminyl-diphospho-ditrans,octacis-undecaprenol (cpd32861): formula C69H113NO17P2, charge -2, mass 1290.596; SMILES CC(=O)N[C@H]1[C@H](OP(=O)([O-])OP(=O)([O-])OC/C=C(/C)CC/C=C(/C)CC/C=C(/C)CC/C=C(/C)CC/C=C(/C)CC/C=C(/C)CC/C=C(/C)CC/C=C(/C)CC/C=C(\C)CC/C=C(\C)CCC=C(C)C)O[C@H](CO)[C@@H](O[C@@H]2O[C@H](CO)[C@H](O)[C@H](O)[C@H]2O)[C@@H]1O; InChIKey UUCCUHBMBRNBLG-ZZQCAVOXSA-L; synonyms beta-D-Gal-(1->4)-alpha-D-GlcNAc-PP-undecaprenol; beta-D-galactopyranosyl-(1->4)-N-acetyl-alpha-D-glucosaminyl-diphospho-ditrans,octacis-undecaprenol; MetaCyc CPD-15427; reaction: Undecaprenyl diphospho N-acetyl-glucosamine + UDP-D-galactopyranose <=> UDP + H+ + beta-D-galactosyl-(1->4)-N-acetyl-alpha-D-glucosaminyl-diphospho-ditrans,octacis-undecaprenol (rxn40777)
8eLeg5Ac7Ac (cpd32865): formula C22H32N5O15P, charge -2, mass 637.493; SMILES CC(=O)N[C@H]([C@@H]1O[C@](OP(=O)([O-])OC[C@H]2O[C@@H](n3ccc(N)nc3=O)[C@H](O)[C@@H]2O)(C(=O)[O-])C[C@H](O)[C@H]1NC(C)=O)[C@H](C)O; InChIKey XTZJKGIMUFZFBV-QAEQFDFKSA-L; synonyms CMP-5,7-diacetamido-3,5,7,9-tetradeoxy-L-glycero-D-galacto-non-2-ulosonate; CMP-5,7-diacetamido-3,5,7,9-tetradeoxy-L-glycero-D-galacto-non-2-ulosonic acid; CMP-diacetamido-8-epilegionaminic acid; MetaCyc CPD-18464; reaction: CTP + 5,7-diacetamido-3,5,7,9-tetradeoxy-L-glycero-D-galacto-non-2-ulosonate => PPi + 8eLeg5Ac7Ac (rxn42205)
Ammonyx AO (cpd32866): formula C14H31NO, charge 0, mass 229.405; SMILES CCCCCCCCCCCC[N+](C)(C)[O-]; InChIKey SYELZBGXAIXKHU-UHFFFAOYSA-N; synonyms Ammonyx LO; Aromox DMCD; Conco XAL; Empigen OB; dodecyldimethylamine N-oxide; dodecyldimethylamine oxide; imethylauroylamine oxide; lauramine oxide; MetaCyc CPD-14531
(5R,6R,7S,8R,8aS)-6,7,8-trihydroxy-5-(hydroxymethyl)-1,5,6,7,8,8a-hexahydroimidazo[1,2-a]pyridine-2,3-dione (cpd32868): formula C8H12N2O6, charge 0, mass 232.193; SMILES O=C1N[C@@H]2[C@@H](O)[C@@H](O)[C@H](O)[C@@H](CO)N2C1=O; InChIKey OIURYJWYVIAOCW-PQMKYFCFSA-N; synonyms kifunensine; MetaCyc CPD-20275
2-(2-fluorobiphenyl-4-yl)propanoic acid (cpd32869): formula C15H12FO2, charge -1, mass 244.265; SMILES CC(C(=O)[O-])c1ccc(-c2ccccc2)c(F)c1; InChIKey SYTBZMRGLBWNTM-UHFFFAOYSA-M; synonyms 2-fluoro--methyl-(1,1'-biphenyl)-4-acetic acid; 3-fluoro-4-phenylhydratropic acid; flurbiprofen; MetaCyc CPD-20613
1-hexyl acetate (cpd32871): formula C8H16O2, charge 0, mass 144.213; SMILES CCCCCCOC(C)=O; InChIKey AOGQPLXWSUTHQB-UHFFFAOYSA-N; synonyms acidic acid hexyl ester; capryl acetate; hexyl acetate; n-hexyl acetate; n-hexyl ethanoate; MetaCyc CPD-19627; ChEBI 87510; reaction: Acetyl-CoA + hexanol <=> CoA + 1-hexyl acetate (rxn55868)
lipid IIB (cpd32872): formula C89H167N3O27P2, charge -2, mass 1773.25; SMILES CCCCCCCCCCCCCCCC(=O)O[C@H](CCCCCCCCCCC)CC(=O)N[C@H]1[C@@H](OP(=O)([O-])[O-])O[C@H](CO[C@@H]2O[C@H](CO)[C@@H](OP(=O)([O-])O[C@H]3OC[C@H]([NH3+])[C@H](O)[C@H]3O)[C@H](OC(=O)C[C@H](O)CCCCCCCCCCC)[C@H]2NC(=O)C[C@H](O)CCCCCCCCCCC)[C@@H](O)[C@@H]1OC(=O)C[C@H](O)CCCCCCCCCCC; InChIKey AIDCPEIJXINNKW-MVRMDACESA-L; MetaCyc CPD-17524; reaction: Lipid IIA + CPD-17523 <=> 2-Acylglycero-Phosphocholines + lipid IIB (rxn42289)
reduced coenzyme F420-7 (cpd32874): formula C54H64N10O33P, charge -9, mass 1412.12; SMILES C[C@H](OP(=O)([O-])OC[C@@H](O)[C@@H](O)[C@@H](O)CN1c2cc(O)ccc2Cc2c1[nH]c(=O)[nH]c2=O)C(=O)N[C@@H](CCC(=O)N[C@@H](CCC(=O)N[C@@H](CCC(=O)N[C@@H](CCC(=O)N[C@@H](CCC(=O)N[C@@H](CCC(=O)N[C@@H](CCC(=O)[O-])C(=O)[O-])C(=O)[O-])C(=O)[O-])C(=O)[O-])C(=O)[O-])C(=O)[O-])C(=O)[O-]; InChIKey IUPQMHDSCNSWML-VVWODWFVSA-E; synonyms reduced factor 420-7; reduced factor F420-7; MetaCyc CPD-19645
4,9,13,17,21-pentamethyldocosa-2,4,6,8,10,12,16,20-octaenal (cpd32875): formula C27H38O, charge 0, mass 378.597; SMILES CC(C)=CCC/C(C)=C/CC/C(C)=C/C=C/C(C)=C/C=C/C=C(C)/C=C/C=O; InChIKey MBZAXTZUZBZEJB-VDKURXKDSA-N; MetaCyc CPD-21215
(4aR,12aR)-1,4a,10,11,12a-pentahydroxy-8-methoxy-3,12-dioxo-4,5-dihydrotetracene-2-carboxamide (cpd32877): formula C20H16NO9, charge -1, mass 414.348; SMILES COc1cc(O)c2c(O)c3c(cc2c1)C[C@@]1(O)CC([O-])=C(C(N)=O)C(=O)[C@@]1(O)C3=O; InChIKey GGZDRHOURJKTDH-UXHICEINSA-M; synonyms anthrotainin; MetaCyc CPD-17872
12-deoxydaunorubicin (cpd32878): formula C27H30NO9, charge 1, mass 512.535; SMILES COc1cccc2c1C(=O)c1c(cc3c(c1O)[C@@H](O[C@H]1C[C@H]([NH3+])[C@H](O)[C@H](C)O1)C[C@](O)(C(C)=O)C3)C2=O; InChIKey ZCLQMQOBRBUQOR-GRRPPOEGSA-O; MetaCyc CPD-15791
phosphatidylglycerol (1-palmitoyl, 2-palmitoleoyl) (cpd32879): formula C38H72O10P, charge -1, mass 719.955; SMILES CCCCCC/C=C\CCCCCCCC(=O)O[C@H](COC(=O)CCCCCCCCCCCCCCC)COP(=O)([O-])OC[C@@H](O)CO; InChIKey NOFOTAHTYLXZNV-DCQLZOMZSA-M; MetaCyc CPD-18361
3-hydroxy-3-methylhexanoate (cpd32882): formula C7H13O3, charge -1, mass 145.178; SMILES CCCC(C)(O)CC(=O)[O-]; InChIKey RGRNSTGIHROKJB-UHFFFAOYSA-M; synonyms 3-hydroxy-3-methylhexanoic acid(1-); MetaCyc CPD-21072; ChEBI 143555; reaction: H2O + Nalpha-(3-hydroxy-3-methylhexanoyl)-L-glutamine <=> L-Glutamine + 3-hydroxy-3-methylhexanoate (rxn43880)
4beta-acetoxyprobotryan-15-one (cpd32883): formula C17H26O4, charge 0, mass 294.39; SMILES CC(=O)O[C@H]1C[C@@H](C)[C@@H]2CC(=O)[C@@]3(C)CC(C)(C)[C@H]1[C@]23O; InChIKey LMMLVOPKRPUORW-HHCBPKPFSA-N; MetaCyc CPD-20929
4-hydroxy-3-oxo-2,11-dioxatricyclo[5.4.0.04,8]undeca-5,9-diene-10-carboxamide (cpd32884): formula C10H9NO5, charge 0, mass 223.185; SMILES NC(=O)C1=CC2C3C=CC2(O)C(=O)OC3O1; InChIKey OXSZHYWOGQJUST-UHFFFAOYSA-N; synonyms echinosporin; MetaCyc CPD-17903
alpha,beta-D-trehalose 6-phosphate (cpd32886): formula C12H21O14P, charge -2, mass 420.263; SMILES O=P([O-])([O-])OC[C@H]1O[C@@H](O[C@H]2O[C@H](CO)[C@@H](O)[C@H](O)[C@H]2O)[C@H](O)[C@@H](O)[C@@H]1O; InChIKey LABSPYBHMPDTEL-BTLHAWITSA-L; synonyms alpha,beta-trehalose 6-phosphate; MetaCyc CPD-16162; reaction: H+ [inside] + alpha,beta-trehalose [outside] + PTSH-PHOSPHORYLATED [inside] <=> Protein-Histidines [inside] + alpha,beta-D-trehalose 6-phosphate [inside] (rxn41623)
CMP group (cpd32889): formula C9H13N3O8P, mass 322.191; MetaCyc CMP-GROUP
10,2'-dihydroxy-4'-methoxy-isoflav-8-ene-7-one (cpd32890): formula C16H18O5, charge 0, mass 290.315; SMILES COc1ccc([C@@H]2COC3=CC(=O)CCC3(O)C2)c(O)c1; InChIKey XMRJIGCECGGEGX-VQVVDHBBSA-N; MetaCyc CPD-17503; reaction: 2 NADPH + O2 + 2 H+ + (-)-Vestitol => H2O + 2 NADP + 10,2'-dihydroxy-4'-methoxy-isoflav-8-ene-7-one (rxn44368)
butyl propanoate (cpd32892): formula C7H14O2, charge 0, mass 130.186; SMILES CCCCOC(=O)CC; InChIKey BTMVHUNTONAYDX-UHFFFAOYSA-N; synonyms FEMA 2211; butyl ester of propanoic acid; butyl propionate; n-butyl n-propionate; n-butyl propanoate; n-butyl propionate; n-butylpropionate; propanoic acid butyl ester; MetaCyc CPD-19956; ChEBI 89831; reaction: Propionyl-CoA + n-Butanol <=> CoA + butyl propanoate (rxn44563)
(2S,4S,6S,8S,10R,12R,14R,16R,17R)-17-hydroxy-2,4,6,8,10,12,14,16-octamethyl-dotriacontanoyl-CoA (cpd32893): formula C61H110N7O18P3S, charge -4, mass 1354.557; SMILES CCCCCCCCCCCCCCC[C@@H](O)[C@H](C)C[C@H](C)C[C@H](C)C[C@H](C)C[C@H](C)C[C@H](C)C[C@H](C)C[C@H](C)C(=O)SCCNC(=O)CCNC(=O)[C@H](O)C(C)(C)COP(=O)([O-])OP(=O)([O-])OC[C@H]1O[C@@H](n2cnc3c(N)ncnc32)[C@H](O)[C@@H]1OP(=O)([O-])[O-]; InChIKey UJYZEIGZFVVIPP-KFYUHANPSA-J; synonyms C40-hydroxyphthioceranyl-CoA; MetaCyc CPD-18705
4,5-dichloropyrrol-2-yl 2,6-dihydroxyphenyl (cpd32896): formula C11H7Cl2NO3, charge 0, mass 272.087; SMILES O=C(c1cc(Cl)c(Cl)[nH]1)c1c(O)cccc1O; InChIKey JPGWTZORMBTNMF-UHFFFAOYSA-N; synonyms pyoluteorin; MetaCyc CPD-17024; reaction: PltL-Pre-Pyoluteorin <=> H2O + ACP + 4,5-dichloropyrrol-2-yl 2,6-dihydroxyphenyl (rxn40584)
(1R,2S)-tranylcypromine (cpd32897): formula C9H12N, charge 1, mass 133.193; SMILES [NH3+][C@@H]1C[C@H]1c1ccccc1; InChIKey AELCINSCMGFISI-DTWKUNHWSA-O; MetaCyc CPD-17678
2-hydroxy-5-oxoproline (cpd32898): formula C5H6NO4, charge -1, mass 144.107; SMILES O=C1CC[C@@](O)(C(=O)[O-])N1; InChIKey XWXRVFUXLXYGHK-RXMQYKEDSA-M; MetaCyc CPD-16876; reaction: 2-Oxoglutaramate <=> 2-hydroxy-5-oxoproline (rxn43230)
2-(4-pyridyl)ethanesulfonate (cpd32900): formula C7H8NO3S, charge -1, mass 186.205; SMILES O=S(=O)([O-])CCc1ccncc1; InChIKey RGIIAYDCZSXHGL-UHFFFAOYSA-M; MetaCyc CPD0-2544
5-oxo-L-proline 2-naphthylamide (cpd32901): formula C15H14N2O2, charge 0, mass 254.288; SMILES O=C1CC[C@@H](C(=O)Nc2ccc3ccccc3c2)N1; InChIKey BZEPQNMASTUAMY-ZDUSSCGKSA-N; synonyms N-naphthalen-2-yl-5-oxo-L-prolinamide; N-pyroglutamyl-2-aminonaphthalene; pyrrolidonyl-beta-naphthylamide; MetaCyc CPD-20655
fervenulin (cpd32902): formula C7H9N5O2, charge 0, mass 195.18; SMILES CN1C(=O)C2=NC=NNC2N(C)C1=O; InChIKey NDBRRIXCGZPSGC-UHFFFAOYSA-N; MetaCyc CPD-21058
N-[(2S)-3-{[(2E)-4-amino-4-oxobut-2-enoyl]amino}-2-methylpropanoyl]-L-valine (cpd32903): formula C12H20N4O5, charge 0, mass 300.314; SMILES CC(C)[C@H](NC(=O)[C@@H]([NH3+])CNC(=O)/C=C/C(N)=O)C(=O)[O-]; InChIKey JAGLEOBXISHNNM-BRUQVKLWSA-N; synonyms (2S)-2-{[(2S)-3-{[(2E)-4-amino-4-oxobut-2-enoyl]amino}-2-azaniumylpropanoyl]amino}-3-methylbutanoate; dapdiamide A; MetaCyc CPD-17539; ChEBI 84320; reaction: ATP + L-Valine + 3-{[(2E)-4-amino-4-oxobut-2-enoyl]amino}-L-alanine <=> ADP + Phosphate + H+ + N-[(2S)-3-{[(2E)-4-amino-4-oxobut-2-enoyl]amino}-2-methylpropanoyl]-L-valine (rxn45377)
Ala-Val (cpd32906): formula C8H16N2O3, charge 0, mass 188.226; SMILES CC(C)[C@H](NC(=O)[C@H](C)[NH3+])C(=O)[O-]; InChIKey LIWMQSWFLXEGMA-WDSKDSINSA-N; synonyms L-alanyl-L-valine; MetaCyc CPD-18228; reaction: Ala-Val + (2S,3S,7R)-2,3-diamino-8-(1-carbamoyl-2-iminoimidazolidin-4-yl)-7-hydroxyoctanoate <=> H2O + H+ + 6-dehydroguadinomine B (rxn41293)
butyl benzoate (cpd32907): formula C11H14O2, charge 0, mass 178.23; SMILES CCCCOC(=O)c1ccccc1; InChIKey XSIFPSYPOVKYCO-UHFFFAOYSA-N; synonyms Anthrapole AZ; Benzoic acid, butyl ester; Dai Cari XBN; benzoic acid butyl ester; benzoic acid n-butyl ester; n-butyl benzoate; MetaCyc CPD-19955; ChEBI 156070; reaction: Benzoyl-CoA + n-Butanol <=> CoA + butyl benzoate (rxn42200)
oryzadione (cpd32909): formula C20H28O3, charge 0, mass 316.439; SMILES CC1(C)C(=O)C(=O)C[C@]2(C)[C@@H]1CC[C@@]13C[C@@H](CC[C@H]12)C1(C)OC13; InChIKey QIWFJOONKZIJEL-JAFGCQSDSA-N; MetaCyc CPD-20419
3-hydroxy-2,4,6-trimethyl-tetracosanoate (cpd32911): formula C27H53O3, charge -1, mass 425.714; SMILES CCCCCCCCCCCCCCCCCC[C@H](C)C[C@H](C)[C@H](O)[C@H](C)C(=O)[O-]; InChIKey VTRDVUCVCDPGAI-CQJMVLFOSA-M; synonyms C27-mycolipanolate; C27-mycolipanolic acid; MetaCyc CPD-18595
alpha-ionylideneacetate (cpd32912): formula C15H21O2, charge -1, mass 233.33; SMILES CC1=CCCC(C)(C)[C@H]1/C=C/C(C)=C\C(=O)[O-]; InChIKey ORMSPYIOCROMQP-PNARZHDTSA-M; synonyms alpha-ionylideneacetic acid; MetaCyc CPD-20088
itatartarate (cpd32914): formula C5H3O7, charge -3, mass 175.074; SMILES O=C([O-])CC(O)(C(=O)[O-])C(=O)[O-]; InChIKey ZQIHYCWJAUSBQV-UHFFFAOYSA-K; synonyms itatartaric acid; MetaCyc CPD-21503; reaction: O2 + 2-hydroxyparaconate => 2 H+ + itatartarate (rxn46272)